AYR1 (SGD:S000001386)
GO-CAM causal activity model. Organism: Saccharomyces cerevisiae S288C.

Annotated activities:
- AYR1 has acylglycerone-phosphate reductase (NADP+) activity [mutant phenotype: PMID 10617610]
- AYR1 has ligand-gated channel activity; occurs in mitochondrial outer membrane; primary input NADPH [direct assay: PMID 28916712]
- AYR1 acts in phosphatidic acid biosynthetic process [mutant phenotype: PMID 10617610]
- AYR1 acts in triglyceride catabolic process [genetic interaction: PMID 24187129]
- AYR1 has triacylglycerol lipase activity [genetic interaction: PMID 24187129]
Other statements:
- AYR1 (located in cytoplasm) [high throughput direct assay: PMID 11914276]
- AYR1 (located in endoplasmic reticulum) [direct assay: PMID 10617610]
- AYR1 (located in lipid droplet) [direct assay: PMID 24868093]
- AYR1 (located in mitochondrial outer membrane) [high throughput direct assay: PMID 16407407]
- AYR1 (located in mitochondrion) [high throughput direct assay: PMID 24769239]